Phosphatidylethanolamine biosynthesis in Rhizobium rhizogenes (strain K84 / ATCC BAA-868) (Agrobacterium radiobacter)

Class: Phospholipid metabolism

Sub-pathway: phosphatidylethanolamine from CDP-diacylglycerol
Step 2 of 2: Phosphatidylserine decarboxylase proenzyme, gene psd (Arad_1622), UniProt B9JC94, EC 4.1.1.65
  a 1,2-diacyl-sn-glycero-3-phospho-L-serine + H(+) = a 1,2-diacyl-sn-glycero-3-phosphoethanolamine + CO2 [RHEA:20828]
  Cofactors: pyruvate
  Location: Cell membrane; Peripheral membrane protein
  Function: Catalyzes the formation of phosphatidylethanolamine (PtdEtn) from phosphatidylserine (PtdSer).
  Evidence for the pathway: by sequence model
